Subunit: CASP9
Organism: Homo sapiens

Complexes listed under this subunit:
CASP9, APPL1 [KEGG-MEDICUS]
Caspase 9 complex: CASP9 x4 [ComplexPortal, PDB, SIGNOR; PMID 14755292, 29500231; PDB:1jxq, PDB:2ar9]